Demethylphylloquinone (cpd09410) in ModelSEED biochemistry

formula C30H44O2, charge 0, mass 436.0; SMILES C/C(=C\CC1=CC(=O)c2ccccc2C1=O)CCC[C@H](C)CCC[C@H](C)CCCC(C)C; InChIKey UDYIPZFWVJJQJF-KQPZCCJBSA-N

Synonyms: 2-Phytyl-1,4-naphthoquinone; 2-[(2E,7R,11R)-3,7,11,15-tetramethylhexadec-2-en-1-yl]naphthalene-1,4-dione; 2-phytyl-1,4-naphtoquinone; 3-phytyl-1,4-naphtoquinone

KEGG C13309; MetaCyc CPD-6947; ChEBI 31087; BiGG dmtphllqne

Formed in:
- 1-4-Dihydroxy-2-naphthoate + Phytyl diphosphate => CO2 + PPi + H+ + Demethylphylloquinone (rxn04673, EC 2.5.1.-)
- O2 + Methane + 3-phytyl-1,4-naphtoquinol => H2O + Methanol + Demethylphylloquinone (rxn37116, EC 1.14.18.3)
- H+ + Phytyl diphosphate + 1,4-diketo-2-naphthoate => CO2 + PPi + Demethylphylloquinone (rxn44318, EC 2.5.1.130)
Consumed in:
- S-Adenosyl-L-methionine + Demethylphylloquinone <=> S-Adenosyl-homocysteine + H+ + Vitamin K1 (rxn04674, EC 2.1.1.163)
- Quinate + Demethylphylloquinone <=> 5-Dehydroquinate + 3-phytyl-1,4-naphtoquinol (rxn35595, EC 1.1.5.8)
- H+ + Demethylphylloquinone + Reduced nicotinamide riboside <=> N-Ribosylnicotinamide + 3-phytyl-1,4-naphtoquinol (rxn35611, EC 1.10.99.2)
- H2O + Phenylacetyl-CoA + 2 Demethylphylloquinone <=> Phenylglyoxylyl-CoA + 2 3-phytyl-1,4-naphtoquinol (rxn35638, EC 1.17.5.1)
- 2 H2S2O3 + Demethylphylloquinone <=> Tetrathionate + 3-phytyl-1,4-naphtoquinol (rxn35654, EC 1.8.5.2)
- L-Malate + Demethylphylloquinone <=> Oxaloacetate + 3-phytyl-1,4-naphtoquinol (rxn36760, EC 1.1.5.4)
- NADPH + H+ + Demethylphylloquinone <=> NADP + 3-phytyl-1,4-naphtoquinol (rxn36826, EC 1.6.5.12, 1.6.5.2)
- NADH + H+ + Demethylphylloquinone <=> NAD + 3-phytyl-1,4-naphtoquinol (rxn36827, EC 1.6.5.2)
- Shikimate + Demethylphylloquinone <=> 3-Dehydroshikimate + 3-phytyl-1,4-naphtoquinol (rxn37550, EC 1.1.5.8)
- Glycerol-3-phosphate + Demethylphylloquinone <=> Glycerone-phosphate + 3-phytyl-1,4-naphtoquinol (rxn37632, EC 1.1.5.3)